MONOMER-12963 (cpd27466) in ModelSEED biochemistry

Synonyms: Nsp7; an [Equine arteritis virus non-structural protein 7]

MetaCyc MONOMER-12963

Formed in:
- MONOMER-12959 <=> MONOMER-12961 + MONOMER-12962 + MONOMER-12963 + MONOMER-12964 + MONOMER-12965 + MONOMER-12966 + MONOMER-12967 + MONOMER-12968 (rxn18085, EC 3.4.21.114)
- H2O + MONOMER-12959 <=> MONOMER-12961 + MONOMER-12962 + MONOMER-12963 + MONOMER-12964 + MONOMER-12965 + MONOMER-12966 + MONOMER-12967 + MONOMER-12968 (rxn42759, EC 3.4.21.114)